Ortholog: beta-amyrin 28-monooxygenase
KEGG ortholog K20667
Symbol: CYP716A
EC: 1.14.14.126

## Reactions catalysed
beta-Amyrin + 3 Oxygen + 3 [Reduced NADPH---hemoprotein reductase] <=> Oleanolic acid + 3 [Oxidized NADPH---hemoprotein reductase] + 4 H2O (R10924)

## Pathways
Biosynthesis of various plant secondary metabolites (map00999)
Metabolic pathways (map01100)
Biosynthesis of secondary metabolites (map01110)

## Modules
QS-7 biosynthesis, 2,3-epoxysqualene => QS-7 (M00971)

## Functional classification
KEGG Orthology (KO) > Brite Hierarchies > Protein families: metabolism > Cytochrome P450
Enzymes > 1. Oxidoreductases > 1.14  Acting on paired donors, with incorporation or reduction of molecular oxygen > 1.14.14  With reduced flavin or flavoprotein as one donor, and incorporation of one atom of oxygen into the other donor > 1.14.14.126  beta-amyrin 28-monooxygenase
Cytochrome P450 > Cytochrome P450, plant type > CYP716 family

## Genes in model organisms
Arabidopsis thaliana (thale cress): CYP716A1, AT5G36130, CYP716A2

## References
Carelli M et al. Medicago truncatula CYP716A12 is a multifunctional oxidase involved in the biosynthesis of hemolytic saponins. Plant Cell 23:3070-81 (2011) PMID:21821776 [CYP716A12]
Moses T et al. Unraveling the triterpenoid saponin biosynthesis of the African shrub Maesa lanceolata. Mol Plant 8:122-35 (2015) PMID:25578277 [CYP716A75]
Yasumoto S et al. Novel triterpene oxidizing activity of Arabidopsis thaliana CYP716A subfamily enzymes. FEBS Lett 590:533-40 (2016) PMID:26801524 [CYP716A1 CYP716A2]
